Text mining of the figure suggests these Homo sapiens genes: DVL2, ITCH, APC, CTNNB1, CCND1, MYC, GSK3B

Caption: Circ-ITCH negatively regulates the canonical Wnt signaling in lung cancer by sponging miR-7 and miR-214 and regulating the expression of ITCH.
Paper: CircRNAs: role in human diseases and potential use as biomarkers. Lorena Verduci, et al. Cell Death Dis. 2021 May;12(5):468. PMC8113373, F2
Pathway figure: CircRNAs: role in human diseases and potential use as biomarkers
